Sulpiride
Canis lupus familiaris, Comparative Toxicogenomics Database, MeSH D013469

Effects on cell and tissue processes:
- [Sulpiride co-treated with Ouabain] results in increased regulation of blood pressure, in Cardiovascular System (PMID 6747837)
- [Sulpiride co-treated with Yohimbine] inhibits the reaction [Pergolide results in decreased regulation of blood pressure], in Blood Vessels (PMID 2934543)
- Sulpiride inhibits the reaction [N,N-di-n-propyldopamine results in decreased regulation of blood pressure], in Cardiovascular System (PMID 6747837)
- Sulpiride inhibits the reaction [Pergolide results in decreased regulation of blood pressure], in Cardiovascular System (PMID 6747837)
- Sulpiride inhibits the reaction [Pergolide results in decreased regulation of blood pressure], in Blood Vessels (PMID 2934543)
- Sulpiride inhibits the reaction [Pergolide results in decreased regulation of heart rate], in Heart (PMID 2934543)
- Sulpiride inhibits the reaction [Pergolide results in decreased vasoconstriction], in Blood Vessels (PMID 2934543)
- Sulpiride inhibits the reaction [Deoxyepinephrine results in increased vasodilation], in Kidney, Blood Vessels (PMID 2858584)
- Sulpiride inhibits the reaction [Deoxyepinephrine results in increased vasodilation], in Mesentery, Blood Vessels (PMID 2858584)
- Sulpiride inhibits the reaction [Dopamine results in increased vasodilation], in Kidney, Blood Vessels (PMID 2858584)
- Sulpiride inhibits the reaction [Dopamine results in increased vasodilation], in Mesentery, Blood Vessels (PMID 2858584)
